sitafloxacin
Homo sapiens, Comparative Toxicogenomics Database, MeSH C076246

Interactions in context:
- UGT1A1 protein results in increased glucuronidation of sitafloxacin (PMID 15769885)
- UGT1A3 protein results in increased glucuronidation of sitafloxacin (PMID 15769885)
- UGT1A7 protein results in increased glucuronidation of sitafloxacin (PMID 15769885)
- UGT1A9 protein results in increased glucuronidation of sitafloxacin (PMID 15769885)
